Ryanodine
KEGG compound C08705
Also called: Ryania

Properties
  Formula: C25H35NO9
  Exact mass: 493.2312
  Mol weight: 493.5467

Classification
  Phytochemical compounds > Alkaloids > Alkaloids derived by amination reactions > Terpenoid alkaloids
  Pesticides > Obsolete pesticides > Insecticides > Others
  Natural toxins > Phytotoxins > Alkaloids > Others

Cross-references
  CAS: 15662-33-6
  PubChem: 10898
  ChEBI: 8925
  KNApSAcK: C00001661
  3DMET: B02343
  NIKKAJI: J10.093E
